# 9alpha-Copalyl diphosphate <=> Aphidicol-16-ene
KEGG reaction R06314

## Equation
9alpha-Copalyl diphosphate <=> Aphidicol-16-ene

## Compounds
Aphidicol-16-ene (C11891, C20H32)
9alpha-Copalyl diphosphate (C11902, C20H36O7P2)

## Substrate-product pairs
Aphidicol-16-ene / 9alpha-Copalyl diphosphate (RC02057)

## Orthologs
aphidicolan-16beta-ol synthase/syn-copalyl-diphosphate synthase (ACS, K12928)

## Comment
Aphidicolan-16beta-ol synthase, ACS
unclear reaction
